Disease: Lewy body dementia (LBD)
KEGG disease H00066
Also called: Dementia with Lewy bodies (DLB)
Category: Neurodegenerative disease

Lewy Body dementia (LDB) is neurodegenerative disease characterized by dementia, mild parkinsonism, and fluctuations in attention and alertness. It is the second most-common degenerative dementia after Alzheimer's disease. Progressive accumulation of alpha-synuclein- and ubiquitin-positive Lewy Bodies is seen in the brainstem, the limbic system or cortical and subcortical regions, depending on disease subtype. The genetic risk factors include alpha-synuclein mutations and SNCA locus triplication. Mutations of leucine-rich repeat kinase 2 (LRRK2) and the glucocerebrosidase (GBA) gene have also been implicated in familial DLB.

## Genes
- SNCA (mutation, triplication) (synuclein alpha)
- SNCB (mutation) (synuclein beta)
- LRRK2 (mutation) (leucine rich repeat kinase 2)
- GBA (mutation) (glucosylceramidase beta 1)

## Classification
- Human diseases in ICD-11 classification > 08 Diseases of the nervous system > Disorders with neurocognitive impairment as a major feature > 8A22  Lewy body disease

## Comment
- Disease class: synucleinopathy
- Affected region: basal ganglia
- Microscopic lesion: Lewy bodies

## Cross-references
- ICD-11: 8A22
- MeSH: D020961
- OMIM: 127750

## References
- Bonifati V. Recent advances in the genetics of dementia with lewy bodies. Curr Neurol Neurosci Rep 8:187-9 (2008) doi:10.1007/s11910-008-0030-1
- Ikeuchi T et al. Patients homozygous and heterozygous for SNCA duplication in a family with parkinsonism and dementia. Arch Neurol 65:514-9 (2008) doi:10.1001/archneur.65.4.514
- Mata IF et al. Glucocerebrosidase gene mutations: a risk factor for Lewy body disorders. Arch Neurol 65:379-82 (2008) doi:10.1001/archneurol.2007.68
- Obi T et al. Clinicopathologic study of a SNCA gene duplication patient with Parkinson disease and dementia. Neurology 70:238-41 (2008) doi:10.1212/01.wnl.0000299387.59159.db
- Ross OA et al. Lrrk2 and Lewy body disease. Ann Neurol 59:388-93 (2006) doi:10.1002/ana.20731
- Burn DJ. Update on dementia with Lewy bodies. Curr Neurol Neurosci Rep 5:339-44 (2005) doi:10.1007/s11910-005-0057-5
- Hashimoto M et al. The Role of alpha-synuclein assembly and metabolism in the pathogenesis of Lewy body disease. J Mol Neurosci 24:343-52 (2004) doi:10.1385/JMN:24:3:343
- Aarsland D et al. Are Parkinson's disease with dementia and dementia with Lewy bodies the same entity? J Geriatr Psychiatry Neurol 17:137-45 (2004) doi:10.1177/0891988704267470
- Graeber MB and Muller U. Dementia with Lewy bodies: disease concept and genetics. Neurogenetics 4:157-62 (2003) doi:10.1007/s10048-003-0155-y
- Brett FM et al. Familial diffuse Lewy body disease, eye movement abnormalities, and distribution of pathology. Arch Neurol 59:464-7 (2002) doi:10.1001/archneur.59.3.464
- Dickson DW. Alpha-synuclein and the Lewy body disorders. Curr Opin Neurol 14:423-32 (2001) doi:10.1097/00019052-200108000-00001
